MNXR121931: RXN-7301.c

Reaction: 1D-myo-inositol 1,2,3,4,5-pentakisphosphate (MNXM733901) + H2O (WATER) = D-myo-inositol (1,2,3,4) tetrakisphosphate (MNXM8502) + phosphate (MNXM9)
Mass and charge balanced.
Compounds:
- 1D-myo-inositol 1,2,3,4,5-pentakisphosphate (MNXM733901; chebi:177294), C6H7O21P5, charge -10, SMILES O=P([O-])([O-])O[C@@H]1[C@@H](OP(=O)([O-])[O-])[C@H](OP(=O)([O-])[O-])[C@@H](O)[C@H](OP(=O)([O-])[O-])[C@@H]1OP(=O)([O-])[O-]
- H2O (WATER; mnx:WATER), H2O, charge 0, SMILES [H]O[H]
- D-myo-inositol (1,2,3,4) tetrakisphosphate (MNXM8502; metacycM:CPD-6781), C6H8O18P4, charge -8, SMILES O=P([O-])([O-])O[C@@H]1[C@H](OP(=O)([O-])[O-])[C@@H](OP(=O)([O-])[O-])[C@H](O)[C@@H](O)[C@@H]1OP(=O)([O-])[O-]
- phosphate (MNXM9; chebi:43474), HO4P, charge -2, SMILES [H]OP(=O)([O-])[O-]
EC numbers: 3.1.3.62 (multiple inositol-polyphosphate phosphatase)

The same reaction in each source database:
- MetaCyc RXN-7301: D-myo-inositol (1,2,3,4,5)-pentakisphosphate + H2O => D-myo-inositol (1,2,3,4) tetrakisphosphate + phosphate
- ModelSEED rxn24279 (RXN-7301.c): H2O + Inositol 1,2,3,5,6-pentakisphosphate = Phosphate + 1D-myo-inositol (1,2,3,4) tetrakisphosphate
- ModelSEED rxn30899 (RXN-7301; reac_925): H2O + Inositol 1,2,3,5,6-pentakisphosphate = Phosphate + 1D-myo-inositol (1,2,3,4) tetrakisphosphate
- ModelSEED rxn32121 (RXN-7301; rxn1249_p): H2O + Inositol 1,2,3,5,6-pentakisphosphate = Phosphate + 1D-myo-inositol (1,2,3,4) tetrakisphosphate
